glycogen(n) (cpd16177) in ModelSEED biochemistry

Consumed in:
- H2O + glycogen(n) <=> D-Glucose + glycogen(n-1) (rxn11105)
- H2O + glycogen(n) <=> Maltodextrin + glycogen(n-m) (rxn11106)
- H2O + glycogen(n) <=> Maltose + glycogen(n-2) (rxn11107)